Pathway figure: FOXO3a regulating EMT and drug resistance in breast cancer
Paper: Role and regulation of FOXO3a: new insights into breast cancer therapy. Wenqiu Mei, et al. Front Pharmacol. 2024;15(NA). PMC10949727, F3
Automatic matches of the figure's words to Homo sapiens gene names (unchecked): MDM2, SKP2, SIRT6, CDH1, BRD4, CDK6

Caption: Mechanisms of FOXO3a regulating EMT and drug resistance in breast cancer. FOXO3a promotes the expression of epithelial marker E-cadherin and inhibits the expression of mesenchymal markers vimentin, YB-1, Snail and Twist, thereby promoting epithelial-mesenchymal transition (EMT) in breast cancer. Ras/PI3K signaling pathway induces phosphorylation of FOXO3a, phosphorylated FOXO3a cannot enter the nucleus, and is eventually degraded by the ubiquitin-proteasome pathway, thereby promoting drug resistance in breast cancer cells
